Pathway: menaquinone biosynthesis
Organism: Methylobacterium nodulans (strain LMG 21967 / CNCM I-2342 / ORS 2060)

Class: Quinol/quinone metabolism

Sub-pathway: menaquinol from 1,4-dihydroxy-2-naphthoate
Step 2 of 2: Ubiquinone/menaquinone biosynthesis C-methyltransferase UbiE, gene ubiE (Mnod_7055), UniProt B8IJ00, EC 2.1.1.163, 2.1.1.201
  a 2-demethylmenaquinol + S-adenosyl-L-methionine = a menaquinol + S-adenosyl-L-homocysteine + H(+) [RHEA:42640]
  a 2-methoxy-6-(all-trans-polyprenyl)benzene-1,4-diol + S-adenosyl-L-methionine = a 5-methoxy-2-methyl-3-(all-trans-polyprenyl)benzene-1,4-diol + S-adenosyl-L-homocysteine + H(+) [RHEA:28286]
  Evidence for the pathway: by sequence model
